Ortholog: NADPH oxidase 4
KEGG ortholog K21423
Symbol: NOX4, RENOX
EC: 1.6.3.-

## Pathways
  AGE-RAGE signaling pathway in diabetic complications (map04933)
  Alcoholic liver disease (map04936)
  Alzheimer disease (map05010)
  Pathways of neurodegeneration - multiple diseases (map05022)
  Chemical carcinogenesis - reactive oxygen species (map05208)

## Genes in model organisms
  Homo sapiens (human): NOX4
  Mus musculus (house mouse): Nox4
  Rattus norvegicus (rat): Nox4
  Danio rerio (zebrafish): nox4

## Cross-references
  GO: 0016175
  TC: 5.B.1.1.2

## References
  Geiszt M et al. Identification of renox, an NAD(P)H oxidase in kidney. Proc Natl Acad Sci U S A 97:8010-4 (2000) doi:10.1073/pnas.130135897
